Reaction: lithocholate 3-sulfate (MNXM1093269) [side 1] + hydrogencarbonate (MNXM1094693) [side 2] = lithocholate 3-sulfate (MNXM1093269) [side 2] + hydrogencarbonate (MNXM1094693) [side 1]
Mass and charge balanced. Transport between compartments.
Compounds:
- lithocholate 3-sulfate (MNXM1093269; chebi:133940), C24H38O6S, charge -2, SMILES C[C@H](CCC(=O)[O-])[C@H]1CC[C@H]2[C@@H]3CC[C@@H]4C[C@H](OS(=O)(=O)[O-])CC[C@]4(C)[C@H]3CC[C@]12C
- hydrogencarbonate (MNXM1094693; chebi:17544), CHO3, charge -1, SMILES [H]OC(=O)[O-]

The same reaction in each source database:
- BiGG: Bicarbonate [extracellular] + Lithocholic acid 3-sulfate [cytosol] = Bicarbonate [cytosol] + Lithocholic acid 3-sulfate [extracellular]

Names: Lithocholic acid 3-sulfate transport via bicarbonate countertransport

Source identifiers: BiGG LCA3St
MetaNetX MNXR159095
